Pyridoxal 5'-phosphate biosynthesis in Listeria monocytogenes serotype 4b (strain CLIP80459)

Class: Cofactor biosynthesis

Member: Pyridoxal 5'-phosphate synthase subunit PdxS, gene pdxS (Lm4b_02122), UniProt C1KX53, EC 4.3.3.6
  aldehydo-D-ribose 5-phosphate + D-glyceraldehyde 3-phosphate + L-glutamine = pyridoxal 5'-phosphate + L-glutamate + phosphate + 3 H2O + H(+) [RHEA:31507]
  Function: Catalyzes the formation of pyridoxal 5'-phosphate from ribose 5-phosphate (RBP), glyceraldehyde 3-phosphate (G3P) and ammonia. The ammonia is provided by the PdxT subunit. Can also use ribulose 5-phosphate and dihydroxyacetone phosphate as substrates, resulting from enzyme-catalyzed isomerization of RBP and G3P, respectively.
  Evidence for the pathway: by sequence model
Member: Pyridoxal 5'-phosphate synthase subunit PdxT, gene pdxT (Lm4b_02123), UniProt C1KX54, EC 4.3.3.6, 3.5.1.2
  aldehydo-D-ribose 5-phosphate + D-glyceraldehyde 3-phosphate + L-glutamine = pyridoxal 5'-phosphate + L-glutamate + phosphate + 3 H2O + H(+) [RHEA:31507]
  L-glutamine + H2O = L-glutamate + NH4(+) [RHEA:15889]
  Function: Catalyzes the hydrolysis of glutamine to glutamate and ammonia as part of the biosynthesis of pyridoxal 5'-phosphate. The resulting ammonia molecule is channeled to the active site of PdxS.
  Evidence for the pathway: by sequence model
